Protein–protein gene network in RA-infected ducks
Identification of Critical Immune Regulators and Potential Interactions of IL-26 in Riemerella anatipestifer-Infected Ducks by Transcriptome Analysis and Profiling. Paula Leona T. Cammayo-Fletcher, et al. Microorganisms. 2024 May;12(5). PMC11123779, F5

Protein–protein gene network in RA-infected ducks. An interaction analysis of all DEGs was performed using STRING version 12 (http://string-db.org/ accessed on 5 March 2024). Each line and node correspond to interactions and significantly enriched related pathways. The interaction of IL-26 and IL-17 is highlighted in dotted line. The network was inferred using a high confidence (0.700) interaction score using the full STRING network. Disconnected nodes were not included

Possible Homo sapiens genes, matched automatically to the figure's text: PTGER3, GRP, MMP10, KIF17, MMP2, NCF2, CD36, FABP3, CREM, DUSP1, CXCL6, LAG3, GGT7, ATF3, CEBPB, CCL4, CCL2, CCL19, CD274, CCL17, ACKR4, IL13RA2, MME, TNFRSF11B, TNFRSF11A, CD4, IRAK2, IL10, HBE1, CISH, BCL11A, IFNGR2, IRF7, NFKBIA, BIRC2, DDX60, IRF9, BST1, SCRG1, USP18, RSAD2, ZC3H12A, PTPN13, NFKBIZ, APP, PLB1, SDC4, FAM13A, NOS2, OTC, ENTPD4, LRRC4C, NTNG2, PCBD1, VDAC1, GSN, PGR, TNF
